Pentose phosphate pathway in Coxiella burnetii (strain RSA 493 / Nine Mile phase I)

Class: Carbohydrate degradation

Sub-pathway: D-ribose 5-phosphate from D-ribulose 5-phosphate (non-oxidative stage)
Step 1 of 1: Ribose-5-phosphate isomerase A, gene rpiA (CBU_0026), UniProt Q83FB4, EC 5.3.1.6
  aldehydo-D-ribose 5-phosphate = D-ribulose 5-phosphate [RHEA:14657]
  Evidence for the pathway: by sequence model
